RTN4RL1 (Homo sapiens): relations recorded in Comparative Toxicogenomics Database
This database curates links between chemicals and genes. Its gene-to-gene pairs are inferred by rule, often only because both genes are linked to the same chemical, so the cited papers may not show a direct effect.

RTN4RL1 has its expression controlled by INS [PMID 28628672]; NOG [PMID 27188386]; TGFB1 [PMID 30165855].
RTN4RL1 is affected by 17beta-estradiol [PMID 30165855]; 3-isobutyl-1-methyl-7H-xanthine [PMID 28628672]; Delta(9)-tetrahydrocannabinol [PMID 29691375]; S-(1,2-dichlorovinyl)-L-cysteine [PMID 35811015]; acrylamide [PMID 32763439]; aflatoxin B1 [PMID 30157460]; aldehyde [PMID 25014914]; benzo[a]pyrene [PMID 27901495]; benzo[e]pyrene [PMID 30157460]; bis(2-ethylhexyl) phthalate [PMID 31163220]; butanal [PMID 26079696]; cinnamaldehyde [PMID 19524605]; cisplatin [PMID 27392435]; copper(II) sulfate [PMID 19549813]; dexamethasone [PMID 28628672]; dorsomorphin [PMID 27188386]; doxorubicin [PMID 29803840]; fulvestrant [PMID 31601247]; hydralazine [PMID 17183730]; indometacin [PMID 28628672]; lead(0) [PMID 22313790]; lipopolysaccharide [PMID 35811015]; methapyrilene [PMID 30157460]; niclosamide [PMID 36318118]; pentanal [PMID 26079696].
RTN4RL1 is affected by propanal [PMID 26079696]; silicon dioxide [PMID 23806026, 25895662]; sodium arsenite [PMID 29301061, 34032870]; sunitinib [PMID 31533062]; trichostatin A [PMID 24935251]; triclosan [PMID 30510588]; urethane [PMID 28818685]; valproic acid [PMID 17183730, 23179753, 25979313, 26272509, 27188386, 29154799].